Pathway: ethylene biosynthesis via S-adenosyl-L-methionine
Organism: Cucurbita pepo (Vegetable marrow) (Summer squash)

Class: Alkene biosynthesis

Sub-pathway: ethylene from S-adenosyl-L-methionine
Step 1 of 2: 1-aminocyclopropane-1-carboxylate synthase 1, gene ACC1A, UniProt P23279, EC 4.4.1.14
  S-adenosyl-L-methionine = 1-aminocyclopropane-1-carboxylate + S-methyl-5'-thioadenosine + H(+) [RHEA:21744]
  Cofactors: pyridoxal 5'-phosphate
Step 1 of 2: 1-aminocyclopropane-1-carboxylate synthase 2, gene ACS2, UniProt Q00379, EC 4.4.1.14
  S-adenosyl-L-methionine = 1-aminocyclopropane-1-carboxylate + S-methyl-5'-thioadenosine + H(+) [RHEA:21744]
  Cofactors: pyridoxal 5'-phosphate
